Gene cluster studied by experiment.
Organism: Serratia marcescens
Genome: AB728624.1, 585-5032
Loci: ybfMN-ctb
Evidence: enzyme activity assay
PMID: 23047109

Genes in order:

ybfM, 1-1404 (+): transporter, TC 1.B.25.1.13
ybfN, 1451-1777 (+): putative lipoprotein
ctb, 1791-4448 (+): CAZyme, GH20

The entry described above is chitin degradation locus of Serratia marcescens (PUL0586).